One subsystem of Parageobacillus thermoglucosidasius NCIMB 11955 genome-scale model (BioModels BIOMD0000001084), a genome-scale metabolic model of Parageobacillus thermoglucosidasius: 44 reactions and 60 genes.

1. Acetyl-CoA:formate C-acetyltransferase, EC 2.3.1.54
   CoA + Pyruvate -> Acetyl-CoA + Formate  (cytosol)
   Genes: RTMO02835 or RTMO02836

2. acetaldehyde:NAD+ oxidoreductase (CoA-acetylating), EC 1.2.1.10
   CoA + NAD+ + Acetaldehyde <-> Acetyl-CoA + NADH + H+  (cytosol)
   Genes: RTMO01253 or RTMO02838 or RTMO03546 or RTMO04740 or RTMO01888

3. Acetyl-CoA:acetyl-CoA C-acetyltransferase, EC 2.3.1.9
   2 Acetyl-CoA + H+ <-> CoA + Acetoacetyl-CoA  (cytosol)
   Genes: RTMO01628 or RTMO00176

4. (S)-3-Hydroxybutanoyl-CoA:NAD+ oxidoreductase, EC 1.1.1.35
   NAD+ + (S)-3-Hydroxybutanoyl-CoA <-> Acetoacetyl-CoA + NADH + H+  (cytosol)
   Genes: RTMO02306

5. (S)-3-Hydroxybutanoyl-CoA:NADP+ oxidoreductase, EC 1.1.1.157
   Acetoacetyl-CoA + NADPH + 4 H+ -> 3-Hydroxybutanoyl-CoA + NADP+  (cytosol)
   Genes: RTMO04827 or RTMO02612 or RTMO04473 or RTMO01626

6. butanoyl-CoA:acetyl-CoA C-butanoyltransferase, EC 2.3.1.9, 2.3.1.16
   Butanoyl-CoA + Acetyl-CoA <-> CoA + 3-Oxohexanoyl-CoA  (cytosol)
   Genes: RTMO02611 or RTMO00176 or RTMO02305 or RTMO01628 or RTMO03780

7. (S)-hydroxyhexanoyl-CoA:NAD+ oxidoreductase, EC 1.1.1.35, 1.1.1.211
   (S)-Hydroxyhexanoyl-CoA + NAD+ <-> 3-Oxohexanoyl-CoA + NADH + H+  (cytosol)
   Genes: RTMO02306

8. pyruvate:pyruvate acetaldehydetransferase (decarboxylating), EC 2.2.1.6
   2 Pyruvate + H+ -> (S)-2-Acetolactate + CO2  (cytosol)
   Genes: RTMO02716 or RTMO00549 or RTMO02719

9. Acetolactate to Diacetyl
   (S)-2-Acetolactate + Acceptor -> CO2 + Diacetyl + Hydrogen-acceptor  (cytosol)
   Genes: RTMO05993
   Note: non-enzymatic; flavin, nicotinamide and quinone coenzymes act as acceptor

10. (R)-Acetoin:NAD+ oxidoreductase, EC 1.1.1.303
   NAD+ + (R)-Acetoin <-> NADH + H+ + Diacetyl  (cytosol)
   Genes: RTMO05991

11. L-aspartate 1-carboxy-lyase (beta-alanine-forming), EC 4.1.1.15, 4.1.1.11
   L-Aspartate + H+ -> CO2 + beta-Alanine  (cytosol)
   Genes: RTMO03562 or RTMO04306 or RTMO03561

12. beta-alanine:2-oxoglutarate aminotransferase, EC 2.6.1.19, 2.6.1.55
   2-Oxoglutarate + beta-Alanine -> 3-Oxopropanoate + L-Glutamate  (cytosol)
   Genes: RTMO01695 or RTMO01698

13. acetyl-CoA:propanoyl-CoA 2-C-acetyltransferase, EC 2.3.1.9, 2.3.1.16
   CoA + 2-Methylacetoacetyl-CoA -> Acetyl-CoA + Propanoyl-CoA  (cytosol)
   Genes: RTMO00176 or RTMO02611 or RTMO02305 or RTMO03780 or RTMO01628

14. butanal:NAD+ oxidoreductase (CoA-acylating), EC 1.2.1.57
   CoA + NAD+ + Butanal -> Butanoyl-CoA + NADH  (cytosol)
   Genes: RTMO04740 or RTMO01253 or RTMO01888 or RTMO02838 or RTMO03546

15. butanoyl-CoA:phosphate butanoyltransferase, EC 2.3.1.19
   CoA + Butanoylphosphate <-> Butanoyl-CoA + Orthophosphate  (cytosol)
   Genes: RTMO01155

16. butanoyl-CoA:electron-transfer flavoprotein 2,3-oxidoreductase, EC 1.3.8.1
   Butanoyl-CoA + FAD -> Crotonoyl-CoA + FADH2  (cytosol)
   Genes: RTMO02304 or RTMO01260 or RTMO00865 or RTMO01925

17. enoyl-CoA hydratase, EC 4.2.1.17
   H2O + Crotonoyl-CoA + 3 H+ -> 3-Hydroxybutanoyl-CoA  (cytosol)
   Genes: RTMO02614 or RTMO01440 or RTMO02615 or RTMO02306

18. (S)-3-hydroxybutanoyl-CoA hydro-lyase, EC 4.2.1.17
   (S)-3-Hydroxybutanoyl-CoA <-> H2O + Crotonoyl-CoA  (cytosol)
   Genes: RTMO05997

19. butanal:NADP+ oxidoreductase (CoA-acylating), EC 1.2.1.57
   CoA + Butanal + NADP+ -> Butanoyl-CoA + NADPH  (cytosol)
   Genes: RTMO02838

20. (S)-3-hydroxy-3-methylglutaryl-CoA acetoacetate-lyase (acetyl-CoA-forming), EC 4.1.3.4
   (S)-3-Hydroxy-3-methylglutaryl-CoA -> Acetoacetate + Acetyl-CoA + H+  (cytosol)
   Genes: RTMO03337

21. Acetoacetate:CoA ligase (AMP-forming), EC 6.2.1.16
   CoA + Acetoacetate + ATP + H+ -> Pyrophosphate + AMP + Acetoacetyl-CoA  (cytosol)
   Genes: RTMO01944

22. 4-aminobutanoate:2-oxoglutarate aminotransferase, EC 2.6.1.19
   2-Oxoglutarate + 4-Aminobutanoate -> Succinate semialdehyde + L-Glutamate  (cytosol)
   Genes: RTMO01695 or RTMO01698

23. succinate-semialdehyde:NAD+ oxidoreductase, EC 1.2.1.16, 1.2.1.24
   H2O + Succinate semialdehyde + NAD+ -> Succinate + NADH + 2 H+  (cytosol)
   Genes: RTMO01756 or RTMO01696 or RTMO00273

24. succinate:quinone oxidoreductase, EC 1.3.5.1
   Menaquinone + Succinate <-> Menaquinol + Fumarate  (cytosol)
   Genes: RTMO04978 or RTMO04977 or RTMO04976

25. succinate-semialdehyde:NADP+ oxidoreductase, EC 1.2.1.16, 1.2.1.79
   H2O + Succinate semialdehyde + NADP+ -> Succinate + NADPH + 2 H+  (cytosol)
   Genes: RTMO01756 or RTMO01696 or RTMO00273

26. Butanal dehydrogenase (NADH), EC 1.1.1.-
   NADH + Butanal + H+ -> 1-Butanol + NAD+  (cytosol)
   Genes: RTMO01107 or RTMO05206 or RTMO05835 or RTMO02261 or RTMO05629 or RTMO01643 or RTMO02259 or RTMO00898 or RTMO02260 or RTMO02545 or RTMO03137 or RTMO01041 or RTMO05158 or RTMO02838

27. Butanal dehydrogenase (NADPH), EC 1.1.1.-
   NADPH + Butanal + H+ -> 1-Butanol + NADP+  (cytosol)
   Genes: RTMO05835 or RTMO01107 or RTMO02261 or RTMO05629 or RTMO00898 or RTMO01041 or RTMO01643 or RTMO02259 or RTMO05158 or RTMO02260 or RTMO05206 or RTMO03137 or RTMO02838 or RTMO02545

28. (S)-2-methylbutanoyl-CoA:acceptor 2,3-oxidoreductase, EC 1.3.8.1, 1.3.8.7, 1.3.99.12
   (S)-2-Methylbutanoyl-CoA + FAD <-> FADH2 + 3 H+ + 2-Methylbut-2-enoyl-CoA  (cytosol)
   Genes: RTMO01260 or RTMO01925

29. (S)-3-Hydroxydodecanoyl-CoA hydro-lyase, EC 4.2.1.17, 4.2.1.74
   (S)-3-Hydroxydodecanoyl-CoA <-> H2O + 2-trans-Dodecenoyl-CoA  (cytosol)
   Genes: RTMO02614 or RTMO02615 or RTMO02306 or RTMO01440

30. (2S,3S)-3-Hydroxy-2-methylbutanoyl-CoA hydro-liase, EC 4.2.1.17
   (2S,3S)-3-Hydroxy-2-methylbutanoyl-CoA -> H2O + 2-Methylbut-2-enoyl-CoA  (cytosol)
   Genes: RTMO02614 or RTMO02615 or RTMO02306 or RTMO01440

31. (S)-3-Hydroxyhexadecanoyl-CoA:NAD+ oxidoreductase, EC 1.1.1.35, 1.1.1.211
   (S)-3-Hydroxyhexadecanoyl-CoA + NAD+ <-> 3-Oxopalmitoyl-CoA + NADH + H+  (cytosol)
   Genes: RTMO02306

32. (S)-3-Hydroxyhexadecanoyl-CoA hydro-lyase, EC 4.2.1.17, 4.2.1.74
   (S)-3-Hydroxyhexadecanoyl-CoA <-> H2O + trans-Hexadec-2-enoyl-CoA  (cytosol)
   Genes: RTMO01440 or RTMO02306 or RTMO02614 or RTMO02615

33. (S)-3-Hydroxytetradecanoyl-CoA:NAD+ oxidoreductase, EC 1.1.1.35, 1.1.1.211
   (S)-3-Hydroxytetradecanoyl-CoA + NAD+ <-> 3-Oxotetradecanoyl-CoA + NADH + H+  (cytosol)
   Genes: RTMO02306

34. (S)-3-Hydroxytetradecanoyl-CoA hydro-lyase, EC 4.2.1.17, 4.2.1.74
   (S)-3-Hydroxytetradecanoyl-CoA <-> H2O + trans-Tetradec-2-enoyl-CoA  (cytosol)
   Genes: RTMO02614 or RTMO01440 or RTMO02306 or RTMO02615

35. (S)-3-hydroxydodecanoyl-CoA:NAD+ oxidoreductase, EC 1.1.1.35, 1.1.1.211
   (S)-3-Hydroxydodecanoyl-CoA + NAD+ <-> 3-Oxododecanoyl-CoA + NADH + H+  (cytosol)
   Genes: RTMO02306

36. (S)-hydroxydecanoyl-CoA:NAD+ oxidoreductase, EC 1.1.1.35, 1.1.1.211
   (S)-Hydroxydecanoyl-CoA + NAD+ <-> 3-Oxodecanoyl-CoA + NADH + H+  (cytosol)
   Genes: RTMO02306

37. (S)-Hydroxydecanoyl-CoA hydro-lyase, EC 4.2.1.17, 4.2.1.74
   (S)-Hydroxydecanoyl-CoA + 3 H+ <-> trans-Dec-2-enoyl-CoA + H2O  (cytosol)
   Genes: RTMO02306 or RTMO01440 or RTMO02614 or RTMO02615

38. (S)-hydroxyoctanoyl-CoA:NAD+ oxidoreductase, EC 1.1.1.35, 1.1.1.211
   (S)-Hydroxyoctanoyl-CoA + NAD+ <-> 3-Oxooctanoyl-CoA + NADH + H+  (cytosol)
   Genes: RTMO02306

39. (S)-Hydroxyoctanoyl-CoA hydro-lyase, EC 4.2.1.17, 4.2.1.74
   (S)-Hydroxyoctanoyl-CoA <-> H2O + trans-Oct-2-enoyl-CoA  (cytosol)
   Genes: RTMO02614 or RTMO02306 or RTMO02615 or RTMO01440

40. (S)-Hydroxyhexanoyl-CoA hydro-lyase, EC 4.2.1.17, 4.2.1.74
   (S)-Hydroxyhexanoyl-CoA <-> H2O + trans-Hex-2-enoyl-CoA  (cytosol)
   Genes: RTMO01440 or RTMO02614 or RTMO02306 or RTMO02615

41. pyruvate:2-oxobutanoate acetaldehydetransferase (decarboxylating), EC 2.2.1.6
   Pyruvate + 2 H+ + 2-Oxobutanoate -> (S)-2-Aceto-2-hydroxybutanoate + CO2  (cytosol)
   Genes: RTMO00549 or RTMO02719 or RTMO02716

42. ATP:butanoate 1-phosphotransferase, EC 2.7.2.7
   Butanoic acid + ATP <-> Butanoylphosphate + ADP  (cytosol)
   Genes: RTMO12345

43. (R,R)-Butane-2,3-diol:NAD+ oxidoreductase, EC 1.1.1.4
   NAD+ + (R,R)-Butane-2,3-diol; (R,R)-2,3-Butanediol <-> NADH + H+ + (R)-Acetoin  (cytosol)
   Genes: RTMO05990

44. Succinate dehydrogenase, EC 1.3.5.1
   Menaquinone [cytosol] + FADH2 [cytosol] + 2 H+ [extracellular space] -> Menaquinol [cytosol] + FAD [cytosol] + 2 H+ [cytosol]
   Genes: RTMO06046

Genes: RTMO02835, RTMO02836, RTMO02716, RTMO00549, RTMO02719, RTMO01253, RTMO02838, RTMO03546, RTMO04740, RTMO01888, RTMO01628, RTMO00176, RTMO04978, RTMO04977, RTMO04976, RTMO03562, RTMO04306, RTMO03561, RTMO01756, RTMO01696, RTMO00273, RTMO01695, RTMO01698, RTMO02611, RTMO02305, RTMO03780, RTMO01155, RTMO02304, RTMO01260, RTMO00865, RTMO01925, RTMO01944, RTMO03337, RTMO02306, RTMO01107, RTMO05206, RTMO05835, RTMO02261, RTMO05629, RTMO01643, RTMO02259, RTMO00898, RTMO02260, RTMO02545, RTMO03137, RTMO01041, RTMO05158, RTMO02614, RTMO02615, RTMO01440, RTMO04827, RTMO02612, RTMO04473, RTMO01626, RTMO12345, RTMO05990, RTMO05991, RTMO05993, RTMO05997, RTMO06046

Subsystem: 00650 - Butanoate metabolism